[125I]ET-1 (human, mouse, rat)
Type: peptide

Targets:
ETA receptor [EDNRA] (agonist, full agonist; pKd 9.1-10.5; human; PMID 7620699, 8355464, 7524189)
ETB receptor [EDNRB] (agonist, full agonist; pKd 9.2-10.0; human; PMID 7620699, 8355464, 7524189, 8460684, 8477528)